Biosynthesis of salinamide A, salinamide B, salinamide C, salinamide D and 4 more in Streptomyces sp. CNB091

Organism: Streptomyces sp. CNB091 (NCBI taxon 1169156)
Biosynthetic class: NRPS, Type I (thioesterases sln6 (Type I), sln9 (Type I); release by macrolactonization); PKS, Type I
Locus: BK009377.1. Evidence linking the locus to the compound: Knock-out studies; Enzymatic assays; Heterologous expression
Annotation: completeness complete, quality questionable.

You can also contact Lauren Ray ([e-mail removed]) with regards to this MIBiG submission. \n

Compounds
- salinamide A: C51H69N7O15, 1019.4852 Da; SMILES [H][C@]1(NC(=O)[C@@H](CC2=CC=CC=C2)N(C)C(=O)[C@@H]2NC(=O)[C@@H](NC(=O)[C@H](NC(=O)[C@@H](C)[C@@H](O)C(C)C)[C@H](C)OC(=O)[C@@H](COC(=O)CNC(=O)\C=C\[C@@]3(CO3)[C@H](C)OC3=CC=C2C=C3)NC1=O)[C@H](C)CC)[C@H](C)O; bioactivity: antibacterial; structure evidence: NMR; Mass spectrometry; X-ray crystallography; Total synthesis; database ids npatlas:NPA017584, chemspider:8828951
- salinamide B: C51H70ClN7O15, 1055.4618 Da; SMILES CC[C@@H](C)[C@@H]1NC(=O)[C@H](NC(=O)[C@@H](C)[C@@H](O)C(C)C)[C@H](C)OC(=O)[C@H]2COC(=O)CNC(=O)\C=C/[C@@](O)(CCl)[C@H](C)OC3=CC=C(C=C3)[C@@H](NC1=O)C(=O)N(C)[C@H](CC1=CC=CC=C1)C(=O)N[C@@H]([C@H](C)O)C(=O)N2; bioactivity: antibacterial; structure evidence: NMR; Mass spectrometry; database ids npatlas:NPA03444, chemspider:10474924
- salinamide C: C52H73N7O14, 1019.5216 Da; SMILES CC[C@H](C)[C@H]1NC(=O)[C@@H](NC(=O)[C@H](C)[C@H](O)C(C)C)[C@@H](C)OC(=O)[C@H](COC(=O)CNC(=O)\C=C\C(\C)=C\C)NC(=O)[C@H](NC(=O)[C@H](CC2=CC=CC=C2)N(C)C(=O)[C@@H](NC1=O)C1=CC=C(OC)C=C1)[C@@H](C)O; bioactivity: antibacterial; structure evidence: NMR; Mass spectrometry; database ids npatlas:NPA02114, chemspider:29212819
- salinamide D: C50H67N7O15, 1005.4695 Da; SMILES C[C@@H]1[C@@H](C(=O)N[C@@H](C(=O)N[C@H]2C3=CC=C(C=C3)O[C@@H]([C@@]4(CO4)/C=C/C(=O)NCC(=O)OC[C@@H](C(=O)O1)NC(=O)[C@H](NC(=O)[C@@H](N(C2=O)C)CC5=CC=CC=C5)[C@@H](C)O)C)C(C)C)NC(=O)[C@H](C)[C@@H](C(C)C)O; bioactivity: antibacterial; structure evidence: NMR; Mass spectrometry; database ids pubchem:10606027, chemspider:8781394
- salinamide E: C43H62N6O12, 854.4426 Da; SMILES CC[C@H](C)[C@@H]1NC(=O)[C@H](NC(=O)[C@@H](C)[C@H](O)C(C)C)[C@H](C)OC(=O)[C@@H](CO)NC(=O)[C@@H](NC(=O)[C@@H](CC2=CC=CC=C2)N(C)C(=O)[C@H](NC1=O)C1=CC=C(OC)C=C1)[C@@H](C)O; bioactivity: antibacterial; structure evidence: NMR; Mass spectrometry; database ids npatlas:NPA01452, chemspider:29212820
- salinamide F: C51H71N7O16, 1037.4957 Da; SMILES O=C(N[C@](C(N[C@](C1=CC=C(O[C@H](C)[C@@](O)(CO)/C=C/C2=O)C=C1)([H])C(N([C@H](C(N[C@]3([H])[C@@H](C)O)=O)CC4=CC=CC=C4)C)=O)=O)([H])[C@H](CC)C)[C@H]([C@@H](C)OC([C@H](COC(CN2)=O)NC3=O)=O)NC([C@@H]([C@@H](C(C)C)O)C)=O; bioactivity: antibacterial; structure evidence: NMR; Mass spectrometry
- desmethylsalinamide C: C51H71N7O14, 1005.5059 Da; SMILES O=C(N[C@](C(N[C@@](C1=CC=C(O)C=C1)([H])C(N([C@H](C(N[C@]2([H])[C@@H](C)O)=O)CC3=CC=CC=C3)C)=O)=O)([H])[C@H](CC)C)[C@H]([C@@H](C)OC([C@H](COC(CNC(/C=C/C(C)=C/C)=O)=O)NC2=O)=O)NC([C@@H]([C@@H](C(C)C)O)C)=O; bioactivity: antibacterial; structure evidence: Mass spectrometry
- desmethylsalinamide E: C42H60N6O12, 840.4269 Da; SMILES O=C(N[C@](C(N[C@](C1=CC=C(O)C=C1)([H])C(N([C@H](C(N[C@]2([H])[C@@H](C)O)=O)CC3=CC=CC=C3)C)=O)=O)([H])[C@H](CC)C)[C@H]([C@@H](C)OC([C@H](CO[H])NC2=O)=O)NC([C@@H]([C@@H](C(C)C)O)C)=O; bioactivity: antibacterial; structure evidence: Mass spectrometry

Assembly line
Module 1 on sln14 (PKS modular starter): acyltransferase - dehydratase - ketoreductase (stereochemistry A) - ACP
Module 2 on sln14 (NRPS type1): condensation - adenylation selecting threonine [Structure-based inference; Sequence-based prediction]
Module 3 on sln8 (NRPS type1): condensation (LCL) - adenylation selecting valine, isoleucine [Structure-based inference; Sequence-based prediction] - epimerase
Module 4 on sln7 (NRPS type1): condensation (DCL) - adenylation selecting 4-hydroxyphenylglycine [Structure-based inference; Sequence-based prediction]
Module 5 on sln7 (NRPS type1): condensation (LCL) - adenylation selecting phenylalanine [Structure-based inference; Sequence-based prediction] - methyltransferase
Module 6 on sln7 (NRPS type1): condensation (LCL) - adenylation selecting threonine [Structure-based inference; Sequence-based prediction] - epimerase
Module 7 on sln6 (NRPS type1): condensation (DCL) - adenylation selecting serine [Structure-based inference; Sequence-based prediction]
Module 8 on sln9 (NRPS type1): condensation - adenylation selecting glycine [Structure-based inference; Sequence-based prediction]

Genes, in cluster order
- sln1 (DAB41471.1): hydroxyphenylglycine aminotransferase. predicted role: biosynthetic, additional; domain order Aminotran_1_2
- sln2 (DAB41472.1): 2-hydroxy-acid oxidase
- sln3 (DAB41473.1): 4-hydroxyphenylpyruvate dioxygenase
- sln4 (DAB41474.1): methyltransferase. predicted role: biosynthetic, additional
- sln5 (DAB41475.1): MbtH-like protein. predicted role: biosynthetic, additional
- sln6 (DAB41476.1): nonribosomal peptide synthetase. predicted role: biosynthetic; domain order NRPS-COM_Nterm - Cglyc - AMP-binding - PCP - Thioesterase
- sln7 (DAB41477.1): nonribosomal peptide synthetase. predicted role: biosynthetic; domain order NRPS-COM_Nterm - Condensation_DCL - AMP-binding - PCP - Condensation_LCL - AMP-binding - nMT - PCP - Condensation_LCL - AMP-binding - PCP - Epimerization - TIGR01720
- sln8 (DAB41478.1): nonribosomal peptide synthetase. predicted role: biosynthetic; domain order Condensation_LCL - AMP-binding - PCP - Epimerization - TIGR01720 - NRPS-COM_Cterm
- sln9 (DAB41479.1): nonribosomal peptide synthetase. predicted role: biosynthetic; domain order Condensation_Starter - AMP-binding - PCP - Thioesterase
- sln10 (DAB41480.1): cytochrome P450. predicted role: biosynthetic, additional; domains p450
- sln11 (DAB41481.1): beta-ketoacyl-ACP synthase III (KSIII). predicted role: biosynthetic, additional; domains fabH
- sln12 (DAB41482.1): acyl carrier protein. predicted role: biosynthetic, additional; domain order PP-binding
- sln13 (DAB41483.1): LuxR regulatory protein. predicted role: regulatory
- sln14 (DAB41484.1): nonribosomal peptide synthetase/polyketide synthase type I. predicted role: biosynthetic; domain order PKS_AT - PKS_DH - PKS_KR - PCP - Condensation_LCL - AMP-binding - PCP

References: PMID 26553755, PMID 25227504, PMID 24843001, PMID 18383490, doi:10.1016/S0040-4039(98)00726-6, doi:10.1021/jo9814391, doi:10.1021/ja00081a042